Organism: Homo sapiens
Source: UniProt family, family

Members (3):
- SIAH1, SIAH2, SIAH3

Category: SINA (Seven in absentia)